RHEA:68684: testosterone 17-O-(beta-D-glucuronate) + 3'-phosphoadenylyl sulfate = testosterone 17-O-(3-sulfo-beta-D-glucuronate) + adenosine 3',5'-bisphosphate + H(+)

Left side:
- testosterone 17-O-(beta-D-glucuronate) [testosterone 17-O-(β-D-glucuronide)(1−)]: CHEBI:136639; formula C25H35O8, charge -1; SMILES C[C@]12CC[C@H]3[C@@H](CCC4=CC(=O)CC[C@@]43C)[C@@H]1CC[C@@H]2O[C@@H]1O[C@H](C(=O)[O-])[C@@H](O)[C@H](O)[C@H]1O
- 3'-phosphoadenylyl sulfate [3'-phosphonato-5'-adenylyl sulfate(4−)]: CHEBI:58339; formula C10H11N5O13P2S, charge -4; SMILES Nc1ncnc2c1ncn2[C@@H]1O[C@H](COP(=O)([O-])OS(=O)(=O)[O-])[C@@H](OP(=O)([O-])[O-])[C@H]1O
Right side:
- testosterone 17-O-(3-sulfo-beta-D-glucuronate) [testosterone 17-O-(3-sulfo-β-D-glucuronide)(2−)]: CHEBI:178104; formula C25H34O11S, charge -2; SMILES C[C@]12CC[C@H]3[C@@H](CCC4=CC(=O)CC[C@@]43C)[C@@H]1CC[C@@H]2O[C@@H]1O[C@H](C(=O)[O-])[C@@H](O)[C@H](OS(=O)(=O)[O-])[C@H]1O
- adenosine 3',5'-bisphosphate [adenosine 3',5'-bismonophosphate(4−)]: CHEBI:58343; formula C10H11N5O10P2, charge -4; SMILES Nc1ncnc2c1ncn2[C@@H]1O[C@H](COP(=O)([O-])[O-])[C@@H](OP(=O)([O-])[O-])[C@H]1O
- H(+) [hydron]: CHEBI:15378; formula H, charge 1; SMILES [H+]
Reaction SMILES (left to right): [H][C@@]12CCC3=CC(=O)CC[C@]3(C)[C@@]1([H])CC[C@]1(C)[C@@H](O[C@@H]3O[C@H](C(=O)[O-])[C@@H](O)[C@H](O)[C@H]3O)CC[C@@]21[H].NC1=NC=NC2=C1N=CN2[C@@H]1O[C@H](COP(=O)([O-])OS(=O)(=O)[O-])[C@@H](OP(=O)([O-])[O-])[C@H]1O>>[H][C@@]12CCC3=CC(=O)CC[C@]3(C)[C@@]1([H])CC[C@]1(C)[C@@H](O[C@@H]3O[C@H](C(=O)[O-])[C@@H](O)[C@H](OS(=O)(=O)[O-])[C@H]3O)CC[C@@]21[H].NC1=NC=NC2=C1N=CN2[C@@H]1O[C@H](COP(=O)([O-])[O-])[C@@H](OP(=O)([O-])[O-])[C@H]1O.[H+]
Status: approved, chemically balanced.

Enzymes curated in Swiss-Prot (4 proteins, 4 organisms):
- Homo sapiens (Human): CHST10, Carbohydrate sulfotransferase 10 (O43529; physiological direction left-to-right; experimental; PMID:23269668)
- Mus musculus (Mouse): Chst10, Carbohydrate sulfotransferase 10 (Q6PGK7; physiological direction left-to-right; by similarity)
- Pongo abelii (Sumatran orangutan) (Pongo pygmaeus abelii): CHST10, Carbohydrate sulfotransferase 10 (Q5RBZ6; physiological direction left-to-right; by similarity)
- Rattus norvegicus (Rat): Chst10, Carbohydrate sulfotransferase 10 (O54702; physiological direction left-to-right; by similarity)

Literature: PMID:23269668
